Organism: Bos taurus (Bovine)

Member: E3 SUMO-protein ligase NSE2, gene NSMCE2, UniProt Q32KY9, EC 2.3.2.-
  Location: Nucleus. Chromosome, telomere. Nucleus, PML body
  Function: E3 SUMO-protein ligase component of the SMC5-SMC6 complex, a complex involved in DNA double-strand break repair by homologous recombination. Is not be required for the stability of the complex. The complex may promote sister chromatid homologous recombination by recruiting the SMC1-SMC3 cohesin complex to double-strand breaks. Acts as an E3 ligase mediating SUMO attachment to various proteins such as SMC6L1 and TSNAX, the shelterin complex subunits TERF1, TERF2, TINF2 and TERF2IP, RAD51AP1, and maybe the cohesin components RAD21 and STAG2. Required for recruitment of telomeres to PML nuclear bodies. Required for sister chromatid cohesion during prometaphase and mitotic progression.
  Evidence for the pathway: by similarity
Member: E3 SUMO-protein ligase RanBP2, gene RANBP2, UniProt P48820, EC 2.3.2.-
  Location: Nucleus. Nucleus membrane. Nucleus, nuclear pore complex. Nucleus envelope
  Function: E3 SUMO-protein ligase which facilitates SUMO1 and SUMO2 conjugation by UBE2I. Involved in transport factor (Ran-GTP, karyopherin)-mediated protein import via the F-G repeat-containing domain which acts as a docking site for substrates. Binds single-stranded RNA (in vitro). May bind DNA. Component of the nuclear export pathway. Specific docking site for the nuclear export factor exportin-1. Inhibits EIF4E-dependent mRNA export. Sumoylates PML at 'Lys-490' which is essential for the proper assembly of PML-NB. Recruits BICD2 to the nuclear envelope and cytoplasmic stacks of nuclear pore complex known as annulate lamellae during G2 phase of cell cycle. Probable inactive PPIase with no peptidyl-prolyl cis-trans isomerase activity.
Member: SUMO-activating enzyme subunit 1, gene SAE1, UniProt A2VE14
  Location: Nucleus
  Function: The heterodimer acts as an E1 ligase for SUMO1, SUMO2, SUMO3, and probably SUMO4. It mediates ATP-dependent activation of SUMO proteins followed by formation of a thioester bond between a SUMO protein and a conserved active site cysteine residue on UBA2/SAE2 (By similarity).
Member: E3 ubiquitin-protein ligase TRIM38, gene TRIM38, UniProt Q58DK8, EC 2.3.2.27
  S-ubiquitinyl-[E2 ubiquitin-conjugating enzyme]-L-cysteine + [acceptor protein]-L-lysine = [E2 ubiquitin-conjugating enzyme]-L-cysteine + N(6)-ubiquitinyl-[acceptor protein]-L-lysine.
  Location: Cytoplasm
  Function: E3 ubiquitin-protein and E3 SUMO-protein ligase that acts as a regulator of innate immunity. Acts as a negative regulator of type I interferon IFN-beta production by catalyzing 'Lys-48'-linked polyubiquitination of AZI2/NAP1, leading to its degradation. Mediates 'Lys-48'-linked polyubiquitination and proteasomal degradation of the critical TLR adapter TICAM1, inhibiting TLR3-mediated type I interferon signaling. Acts as a positive regulator of the cGAS-STING pathway by acting as a E3 SUMO-protein ligase: mediates sumoylation of CGAS and STING, preventing their degradation and thereby activating the innate immune response to DNA virus (By similarity). Also acts as a negative regulator of NF-kappa-B signaling independently of its E3 protein ligase activity by promoting lysosome-dependent degradation of TAB2 and TAB3 adapters (By similarity).
  Evidence for the pathway: by similarity

Pathway: protein sumoylation (protein modification) in Bos taurus (Bovine).
